Reaction: 5-hydroxyuracil (MNXM1363479) + DNA (MNXM634) = DNA containing 5-hydroxyuracil (MNXM167655)
Not balanced or not checked.
Compounds:
- 5-hydroxyuracil (MNXM1363479; chebi:29115), C4H4N2O3, charge 0, SMILES O=C1NC=C(O)C(=O)N1
- DNA (MNXM634; keggC:C00039), C15H25O13P2*3, charge 0, SMILES [*][C@H]1C[C@H](OP(=O)(O)OC[C@H]2O[C@@H]([*])C[C@@H]2OP(=O)(O)OC[C@H]2O[C@@H]([*])C[C@@H]2O)[C@@H](CO)O1
- DNA containing 5-hydroxyuracil (MNXM167655; sabiorkM:29695)

The same reaction in each source database:
- SABIO-RK: DNA containing 5-hydroxyuracil = DNA + 5-Hydroxyuracil

Names: DNA-(apurinic or apyrimidinic site) lyase
EC numbers: 4.2.99.18 (DNA-(apurinic or apyrimidinic site) lyase)
Source identifiers: SABIO-RK 13988
MetaNetX MNXR132520
